eltoprazine
Columbidae, Comparative Toxicogenomics Database, MeSH C063828

Interactions in context:
- eltoprazine binds to and affects the activity of HTR1A protein (PMID 9163561)
